CAB2 (SGD:S000001345)
GO-CAM causal activity model. Organism: Saccharomyces cerevisiae S288C.

Annotated activities:
- CAB2 acts in coenzyme A biosynthetic process [PMID 19266201]
- CAB2 has phosphopantothenate--cysteine ligase activity [PMID 30653991]
Other statements:
- CAB2 (located in cytoplasm) [PMID 14690591]
- CAB2 (located in nucleus) [PMID 14690591]
- CAB2 (part of CoA-synthesizing protein complex) [PMID 23789928]